Type: protein
Organism: Homo sapiens

Targets:
1. [this protein] up-regulates NBN by binding. PMID 19230643
2. [this protein] up-regulates RNF8 by relocalization. PMID 18678647

Regulator: MDC1
Identifier: Q14676
Protein name: Mediator of DNA damage checkpoint protein 1